PEX13, peroxin 13 (Arabidopsis thaliana)

Lipid-related gene in the LIPID MAPS Proteome Database (LMP010759). Gene ID 819945. UniProt Q9SRR0.

Synonyms: ABERRANT PEROXISOME MORPHOLOGY 2; APM2; peroxin 13; PEX13
Alternate names: peroxin 13
Summary: Encodes peroxin 13 (PEX13) involved in protein transport into peroxisomes, for example, peroxisomal import of nitric oxide synthase.
Function: Involved in PTS1- and PTS2-dependent protein import into peroxisomes. Acts as a docking factor on peroxisomal membranes. Required for the proper targeting of PEX7 to the peroxisome. Required for the export/release of receptors on the peroxisome membrane. {ECO:0000269 PubMed:16813573, ECO:0000269 PubMed:17478547, ECO:0000269 PubMed:19594707}.
Similarity: Belongs to the peroxin-13 family. {ECO:0000305}.
Subcellular Location: Peroxisome membrane {ECO:0000305 PubMed:16813573}; Peripheral membrane protein {ECO:0000305 PubMed:16813573}.
Subunit: Interacts (via N-terminus) with PEX7, but not with PEX5 or PEX14. {ECO:0000269 PubMed:16813573}.
KEGG pathways: Peroxisome
GO process: fatty acid beta-oxidation (IMP); protein import into peroxisome matrix (IDA)
GO component: peroxisomal membrane (IDA)